Relations of Homo sapiens PRDX3P2 in Comparative Toxicogenomics Database, through Pathway Commons

PRDX3P2 is affected by aristolochic acid A [PMID 33212167].